Organism: Homo sapiens
Category: Metabolite Pathway / Physiological

## Summary
The loop of Henle of the nephron can be separated into an ascending limb and the descending limb. The descending limb is highly impermeable to solutes such as sodium, but permeable to water. Conversely, the ascending limb is highly impermeable to water, but permeable to solutes. Chloride, potassium, and sodium are co-transported across the apical membrane (closest to the lumen) via transporters from the filtrate. The transporter requires all three ions present to be effective and to maintain electroneutrality. In addition, the three ions are transported across the basolateral membrane (closest to the renal interstitium) via other means such as the sodium potassium ATPase transports and the chloride channels in the membrane. As these solutes are being actively transported out of the ascending limb and into the renal interstitium/capillary network without water following (due to the lack of water permeability), the filtrate becomes more diluted. Furthermore, these ions simultaneously causes an increase in osmotic pressure that contributes to water reabsorption in the descending limb. This effect can be magnified with the help of vasopressin, which is a hormone that is typically involved with water reabsorption. However, when it acts on the ascending limb, it aids in increasing sodium reabsorption which will increase water reabsorption in the latter parts of the nephron (the distal tubule and collecting duct).

## Steps
1. Transport: Chloride ion [Cytosol] + Potassium [Cytosol] => Chloride ion [Extracellular Space] + Potassium [Extracellular Space]; transporter: Solute carrier family 12 member 6 (SLC12A6)
2. Transport: Sodium [Extracellular Space] + 2 Chloride ion [Extracellular Space] + Potassium [Extracellular Space] => 2 Chloride ion [Cytosol] + Potassium [Cytosol] + Sodium [Cytosol]; transporter: Solute carrier family 12 member 1 (SLC12A1)
3. Transport: Chloride ion [Cytosol] => Chloride ion [Extracellular Space]; transporter: Chloride channel protein ClC-Ka (CLCNKA)
4. Transport: 3 Sodium [Cytosol] + 2 Potassium [Extracellular Space] => 3 Sodium [Extracellular Space] + 2 Potassium [Cytosol]; transporter: Sodium/potassium ATPase (ATP1B2, ATP1A1, ATP1B1, FXYD2, ATP1A4, ATP1A2, ATP1B3, ATP1A3)

## Regulation
Angiotensin II activates (+) Vasopressin
Renin (REN) activates (+) Angiotensin I
Angiotensin I activates (+) Angiotensin II

## Proteins
Sodium/potassium-transporting ATPase subunit alpha-3 (ATP1A3, P13637); Sodium/potassium-transporting ATPase subunit beta-1 (ATP1B1, P05026); Sodium/potassium-transporting ATPase subunit beta-2 (ATP1B2, P14415); Sodium/potassium-transporting ATPase subunit alpha-4 (ATP1A4, Q13733); Renin (REN, P00797); Sodium/potassium-transporting ATPase subunit alpha-1 (ATP1A1, P05023); ATPase, (Na+)/K+ transporting, beta 4 polypeptide (B7ZKV8); Chloride channel protein ClC-Ka (CLCNKA, P51800); Sodium/potassium-transporting ATPase subunit gamma (FXYD2, P54710); Sodium/potassium-transporting ATPase subunit beta-3 (ATP1B3, P54709); Solute carrier family 12 member 6 (SLC12A6, Q9UHW9); Sodium/potassium-transporting ATPase subunit alpha-2 (ATP1A2, P50993); Solute carrier family 12 member 1 (SLC12A1, Q13621)

## Metabolites
Angiotensin I; Angiotensin II; Chloride ion; Potassium; Sodium; Vasopressin

## References
PMID 25318757, PMID 10073614, PMID 24944035, PMID 8041726, PMID 14702039, PMID 16710414, PMID 8640224

Pathway: Kidney Function - Ascending Limb of The Loop of Henle (SMP0121010, PW122277)